Sodium/hydrogen exchanger 1 (gene SLC9A1, UniProt Q28036, BMDBP02269)

Organism: Bos taurus
Type: enzyme
General function: Inorganic ion transport and metabolism
Specific function: Involved in pH regulation to eliminate acids generated by active metabolism or to counter adverse environmental conditions. Major proton extruding system driven by the inward sodium ion chemical gradient. Plays an important role in signal transduction.

Associated metabolites:
Sodium